Organism: Homo sapiens
Source: CORUM
Cell line: HeLa Tet-ON cells
Purification: anti tag coimmunoprecipitation
Reference: PMID 12065586

Subunits (7):
- DDX20 (DEAD-box helicase 20): Probable ATP-dependent RNA helicase DDX20
- GEMIN2 (gem nuclear organelle associated protein 2): Gem-associated protein 2
- GEMIN4 (gem nuclear organelle associated protein 4): Gem-associated protein 4
- GEMIN5 (gem nuclear organelle associated protein 5): Gem-associated protein 5
- GEMIN6 (gem nuclear organelle associated protein 6): Gem-associated protein 6
- GEMIN7 (gem nuclear organelle associated protein 7): Gem-associated protein 7
- SMN1 (survival of motor neuron 1, telomeric): Survival motor neuron protein

Complex: SMN complex
The survival of motor neurons (SMN) protein is the product of the gene mutated or deleted in the neurodegenerative disease, spinal muscular atrophy. SMN is part of a large macromolecular complex that also contains Gemin2, Gemin3, Gemin4, Gemin5, and Gemin6. The SMN complex functions in the assembly of spliceosomal small nuclear ribonucleoproteins and probably other ribonucleoprotein particles. The SMN complex is found both in the cytoplasm and in the nucleus where it is concentrated in gems, nuclear bodies similar in size and number to Cajal bodies (coiled bodies (CBs) and often associated with them.
Functions: RNA binding; nucleus; cytoplasm; RNA splicing; RNA biosynthetic process; protein-containing complex assembly
Disease: Spinal muscular atrophy (SMA)
